Olfr1477 (MGI:MGI:3031311)
GO-CAM causal activity model. Organism: Mus musculus.

Annotated activities:
- Or5b120 acts causally upstream of or within sensory perception of smell [PMID 14611657]
- Or5b120 acts causally upstream of or within G protein-coupled receptor signaling pathway [PMID 14611657]
- Or5b120 has olfactory receptor activity [PMID 14611657]
Other statements:
- Or5b120 (located in membrane) [PMID 14611657]